Matrilin-2 complex
Organism: Homo sapiens
Complex Portal accession: CPX-4464
Also called: Matrilin-2 homotetramer
Assembly: Homotetramer

A extracellular matrix complex that mediates interactions between major components of the extracellular matrix and contributes to their fibrillar network. Compared to cartilage-specific Matrilin-1 and -3, Matrilin-2 and -4 have a broad tissue distribution.

Properties: The structure of all matrilins is conserved: one or two von Willebrand factor A-like domains are interspersed by a variable number of epidermal growth factor-like calcium-binding domains and a small, C-terminal coiled-coil alpha-helical domain that facilitates oligomerisation.

Gene Ontology: matrilin complex (GO:0120216); calcium ion binding (GO:0005509); extracellular matrix structural constituent (GO:0005201); extracellular matrix organization (GO:0030198); extracellular matrix (GO:0031012)

Components:
MATN2 (Matrilin-2, UniProt O00339), 4 copies

Evidence: biological system reconstruction evidence based on inference from background scientific knowledge used in manual assertion (ECO:0005547)
References: PMID 15075323, PMID 10367731, PMID 10224097, PMID 29310791